Caption: Components of CLV-WUS signaling pathways and their functions in model and crop plants. Proteins with characterized genetic and/or biochemical interactions are listed. Unidentified peptides and receptors are denoted by question marks. Arrows depict positive regulation and bars depict negative regulation. SAM, shoot apical meristem; FM, floral meristem; VM, vegetative meristem; IFM, inflorescence meristem.
Paper: The CLV-WUS Stem Cell Signaling Pathway: A Roadmap to Crop Yield Optimization. Jennifer C. Fletcher. Plants (Basel). 2018 Dec;7(4):87. PMC6313860, F3
Pathway figure: Components of CLV-WUS signaling pathways and their functions in model and crop plants
